MNXR108971: plasmanylethanolamine,ferrocytochrome b5:oxygen oxidoreductase (plasmenylethanolamine-forming)

Reaction: 2 Ferricytochrome b5 (MNXM726598) + O-1-Alk-1-enyl-2-acyl-sn-glycero-3-phosphoethanolamine (MNXM728258) + 2 H2O (WATER) = 2 Ferrocytochrome b5 (MNXM726616) + a 1-O-alkyl-2-acyl-sn-glycero-3-phosphoethanolamine (MNXM730993) + O2 (MNXM735438)
Not balanced or not checked.
Compounds:
- Ferricytochrome b5 (MNXM726598; keggC:C00996)
- O-1-Alk-1-enyl-2-acyl-sn-glycero-3-phosphoethanolamine (MNXM728258; keggC:C04756), C8H14NO7P*2, charge 0, SMILES [*]/C=C\OCC(COP(=O)(O)OCCN)OC([*])=O
- H2O (WATER; mnx:WATER), H2O, charge 0, SMILES [H]O[H]
- Ferrocytochrome b5 (MNXM726616; keggC:C00999)
- a 1-O-alkyl-2-acyl-sn-glycero-3-phosphoethanolamine (MNXM730993; chebi:60520), C6H12NO7P*2, charge 0, SMILES [*]OC[C@H](COP(=O)([O-])OCC[NH3+])OC([*])=O
- O2 (MNXM735438; chebi:15379), O2, charge 0, SMILES O=O
EC numbers: 1.14.19.77 (plasmanylethanolamine desaturase)

The same reaction in each source database:
- KEGG R04571 (plasmanylethanolamine,ferrocytochrome b5:oxygen oxidoreductase (plasmenylethanolamine-forming)): 1-Alkyl-2-acylglycerophosphoethanolamine + 2 Ferrocytochrome b5 + Oxygen + 2 H+ <=> O-1-Alk-1-enyl-2-acyl-sn-glycero-3-phosphoethanolamine + 2 Ferricytochrome b5 + 2 H2O
